AC 93253
Homo sapiens, Comparative Toxicogenomics Database, MeSH C542662

AC 93253 results in decreased expression of mRNA:
- ABCB5, ABCB8, ABCC1, ABCD1, BCL2, BIRC5, CCNA2, CCNE1, CCNE2, CDK2, CDK4, CDKN1B, MAGEA1, MITF, MKI67, NRAS (PMID 25912555)

AC 93253 results in increased expression of mRNA:
- ABCC2, CCND2 (PMID 25912555)

AC 93253 affects the expression of mRNA:
- TP53 (PMID 25912555)

Effects on cell and tissue processes:
- AC 93253 promotes the reaction [Doxorubicin results in increased positive regulation of apoptotic process], in Melanocytes, Cell Line, Tumor (PMID 25912555)
- AC 93253 results in increased positive regulation of apoptotic process, in Melanocytes, Cell Line, Tumor (PMID 25912555)
- AC 93253 results in decreased positive regulation of cell migration, in Melanocytes, Cell Line, Tumor (PMID 25912555)
- AC 93253 promotes the reaction [Doxorubicin results in decreased positive regulation of cell population proliferation], in Melanocytes, Cell Line, Tumor (PMID 25912555)
- AC 93253 results in decreased positive regulation of cell population proliferation, in Melanocytes, Cell Line, Tumor (PMID 25912555)
- AC 93253 results in decreased positive regulation of cell population proliferation, in Hep G2 Cells (PMID 25912555)
- AC 93253 results in decreased positive regulation of G1/S transition of mitotic cell cycle, in Melanocytes, Cell Line, Tumor (PMID 25912555)
